# SOX2 (SRY-box transcription factor 2)

Organism: Homo sapiens
Source: CollecTRI
Content: signed transcription factor to target gene interactions collected from curated and text-mined resources

Activated targets (75):
- ABCC3 (ATP binding cassette subfamily C member 3): NTNU curated, SIGNOR, TRRUST; PMID 21531766
- ABCC6 (ATP binding cassette subfamily C member 6): ExTRI, NTNU curated, SIGNOR, TRRUST; PMID 21531766
- ADAM10 (ADAM metallopeptidase domain 10): GOA; PMID 29253717
- AGR2 (anterior gradient 2, protein disulphide isomerase family member): ExTRI, NTNU curated, TFactS; PMID 20011520
- AHR (aryl hydrocarbon receptor): ExTRI, NTNU curated (sign from the factor's usual mode); PMID 24316986
- ASXL1 (ASXL transcriptional regulator 1): ExTRI, NTNU curated, TRRUST; PMID 22542624
- ATOH1 (atonal bHLH transcription factor 1): ExTRI, NTNU curated, Pavlidis2021; PMID 22292066, 22340499
- BDNF (brain derived neurotrophic factor): Pavlidis2021; PMID 25825708
- BIRC5 (baculoviral IAP repeat containing 5): ExTRI, NTNU curated, Pavlidis2021 (sign from the factor's usual mode); PMID 22469032, 23301561, 23445224
- BMP4 (bone morphogenetic protein 4): ExTRI, NTNU curated, Pavlidis2021, TRRUST (sign from the factor's usual mode); PMID 24477565, 29352015
- CCN2 (cellular communication network factor 2): ExTRI (sign from the factor's usual mode); PMID 23687336
- CCND1 (cyclin D1): ExTRI, NTNU curated, Pavlidis2021, TRRUST (sign from the factor's usual mode); PMID 18456656, 25482558
- CCNE1 (cyclin E1): Pavlidis2021; PMID 22469032
- CDKN1B (cyclin dependent kinase inhibitor 1B): ExTRI, NTNU curated, Pavlidis2021 (sign from the factor's usual mode); PMID 22469032, 22855803
- CDX2 (caudal type homeobox 2): ExTRI, NTNU curated (sign from the factor's usual mode); PMID 20384793, 22902753
- CRIPTO (cripto, EGF-CFC family member): ExTRI, NTNU curated (sign from the factor's usual mode); PMID 16846370
- CTBP2 (C-terminal binding protein 2): ExTRI, NTNU curated; PMID 18831784
- CTNNB1 (catenin beta 1): ExTRI, NTNU curated (sign from the factor's usual mode); PMID 23545177
- DKK1 (dickkopf Wnt signaling pathway inhibitor 1): ExTRI, NTNU curated, TRRUST; PMID 22015605
- DPPA4 (developmental pluripotency associated 4): ExTRI, NTNU curated (sign from the factor's usual mode); PMID 16846370, 18366076
- EGFR (epidermal growth factor receptor): ExTRI, NTNU curated, Pavlidis2021, SIGNOR; PMID 19882665
- FABP7 (fatty acid binding protein 7): Pavlidis2021; PMID 22194602
- FOXJ1 (forkhead box J1): TFactS; PMID 20011520
- GADD45B (growth arrest and DNA damage inducible beta): Pavlidis2021; PMID 25825708
- GATA6 (GATA binding protein 6): Pavlidis2021; PMID 24669837
- GFAP (glial fibrillary acidic protein): Pavlidis2021; PMID 22194602
- GLI2 (GLI family zinc finger 2): Pavlidis2021; PMID 21532573
- GLI3 (GLI family zinc finger 3): Pavlidis2021; PMID 21532573
- HES3 (hes family bHLH transcription factor 3): ExTRI, NTNU curated (sign from the factor's usual mode); PMID 17611704
- HES5 (hes family bHLH transcription factor 5): Pavlidis2021; PMID 21532573, 29352015
- HES6 (hes family bHLH transcription factor 6): ExTRI, NTNU curated (sign from the factor's usual mode); PMID 17611704
- HHAT (hedgehog acyltransferase): ExTRI, NTNU curated; PMID 24525231
- HOXB1 (homeobox B1): ExTRI, NTNU curated (sign from the factor's usual mode); PMID 22718759
- HRC (histidine rich calcium binding protein): ExTRI, NTNU curated (sign from the factor's usual mode); PMID 15863505
- hsa-miR-143-3p: ExTRI (sign from the factor's usual mode); PMID 21211035
- ITGA6 (integrin subunit alpha 6): TRRUST; PMID 22311737
- JAG1 (jagged canonical Notch ligand 1): Pavlidis2021; PMID 21532573
- KIT (KIT proto-oncogene, receptor tyrosine kinase): ExTRI, NTNU curated (sign from the factor's usual mode); PMID 23553930
- L1TD1 (LINE1 type transposase domain containing 1): TRRUST (sign from the factor's usual mode); PMID 22162396
- LEFTY1 (left-right determination factor 1): ExTRI, NTNU curated, Pavlidis2021; PMID 16954384
- LHX3 (LIM homeobox 3): ExTRI, NTNU curated, TRRUST; PMID 18407919
- LIN28A (lin-28 RNA binding posttranscriptional regulator A): ExTRI, NTNU curated; PMID 23884650
- MMP3 (matrix metallopeptidase 3): TRRUST; PMID 22184093
- MUC5AC (mucin 5AC, oligomeric mucus/gel-forming): ExTRI, NTNU curated; PMID 21036460
- MYCN (MYCN proto-oncogene, bHLH transcription factor): Pavlidis2021; PMID 21532573
- NANOG (Nanog homeobox): ExTRI, NTNU curated, Pavlidis2021, TFactS; PMID 15860457, 17324942, 18537119, 19522013, 22745796, 23939864
- NES (nestin): ExTRI, GEREDB, NTNU curated, TFactS (sign from the factor's usual mode); PMID 19147497
- NEUROD1 (neuronal differentiation 1): Pavlidis2021; PMID 25825708
- NEUROG2 (neurogenin 2): Pavlidis2021; PMID 25825708
- NKX2-1 (NK2 homeobox 1): Pavlidis2021; PMID 23444355
- NOTCH1 (notch receptor 1): GEREDB (sign from the factor's usual mode); PMID 19736324
- NR0B1 (nuclear receptor subfamily 0 group B member 1): Pavlidis2021; PMID 23169531
- NR2E1 (nuclear receptor subfamily 2 group E member 1): ExTRI, NTNU curated, Pavlidis2021, SIGNOR; PMID 22194602
- NR5A2 (nuclear receptor subfamily 5 group A member 2): ExTRI, NTNU curated (sign from the factor's usual mode); PMID 24705138
- NTRK3 (neurotrophic receptor tyrosine kinase 3): ExTRI, NTNU curated, TRRUST; PMID 22265740
- PAX6 (paired box 6): ExTRI, GEREDB, NTNU curated, Pavlidis2021, TRRUST; PMID 17140559, 18719084, 20739473
- PGA5 (pepsinogen A5): TRRUST; PMID 17136346
- POU5F1 (POU class 5 homeobox 1): ExTRI, NTNU curated, Pavlidis2021, TFactS; PMID 15557334, 15988017, 17324942, 18213644
- PQBP1 (polyglutamine binding protein 1): ExTRI, NTNU curated (sign from the factor's usual mode); PMID 23874697
- PROM1 (prominin 1): ExTRI, NTNU curated; PMID 21947321, 22937156, 23326489
- RBPJ (recombination signal binding protein for immunoglobulin kappa J region): Pavlidis2021; PMID 21532573
- RLIM (ring finger protein, LIM domain interacting): ExTRI, NTNU curated (sign from the factor's usual mode); PMID 21544581
- SCGB1A1 (secretoglobin family 1A member 1): TFactS; PMID 20011520
- SEMA6A (semaphorin 6A): TRRUST (sign from the factor's usual mode); PMID 17671748
- SHH (sonic hedgehog signaling molecule): ExTRI, NTNU curated, Pavlidis2021; PMID 19734891
- SIX3 (SIX homeobox 3): Pavlidis2021; PMID 23792023
- SOX2 (SRY-box transcription factor 2): ExTRI, NTNU curated, Pavlidis2021, TFactS; PMID 12136102, 15988017, 17324942, 21987575, 24116102
- SOX21 (SRY-box transcription factor 21): Pavlidis2021; PMID 25825708
- TP63 (tumor protein p63): Pavlidis2021; PMID 24669837
- TULP3 (TUB like protein 3): Pavlidis2021; PMID 21532573
- UTF1 (undifferentiated embryonic cell transcription factor 1): Pavlidis2021, TFactS (sign from the factor's usual mode); PMID 10409735, 17324942
- VIM (vimentin): TRRUST; PMID 20739473
- ZFP42 (ZFP42 zinc finger protein): ExTRI, NTNU curated (sign from the factor's usual mode); PMID 16714766
- ZIC3 (Zic family zinc finger 3): GEREDB (sign from the factor's usual mode); PMID 17267691
- ZSCAN10 (zinc finger and SCAN domain containing 10): Pavlidis2021, TFactS; PMID 17344211

Repressed targets (16):
- TRIM33 (tripartite motif containing 33): Pavlidis2021; PMID 25961934
- POU4F2 (POU class 4 homeobox 2): TRRUST; PMID 20739473
- CDKN1A (cyclin dependent kinase inhibitor 1A): Pavlidis2021; PMID 22194602, 26846300
- FGF3 (fibroblast growth factor 3): ExTRI, NTNU curated, TFactS; PMID 15082719
- NCAM1 (neural cell adhesion molecule 1): GEREDB; PMID 10648237
- SOX3 (SRY-box transcription factor 3): GEREDB; PMID 18638478
- PLAC1 (placenta associated 1): TRRUST; PMID 21304604
- MTOR (mechanistic target of rapamycin kinase): ExTRI, NTNU curated; PMID 24209762
- FGF4 (fibroblast growth factor 4): ExTRI, GEREDB, NTNU curated, Pavlidis2021, TFactS, TRRUST; PMID 10801796, 11584012, 12488456, 12514105, 14659890, 15349837, 16077994, 16523502, 17324942, 19531481, 23939864, 7590241 and 2 more
- MKI67 (marker of proliferation Ki-67): TRRUST; PMID 20739473
- TWIST1 (twist family bHLH transcription factor 1): Pavlidis2021; PMID 23815808
- LEF1 (lymphoid enhancer binding factor 1): ExTRI, NTNU curated; PMID 24487391
- RHO (rhodopsin): TRRUST; PMID 20739473
- TUBB3 (tubulin beta 3 class III): TRRUST; PMID 20739473
- SPP1 (secreted phosphoprotein 1): GEREDB, TFactS; PMID 9649510
- ISL1 (ISL LIM homeobox 1): TRRUST; PMID 20739473
